1 reaction in ModelSEED biochemistry, ordered through shared intermediates.

1. H2O + 2 ATP + 2 Phenylpyruvate => CO2 + 2 PPi + 2 AMP + (-)-4-benzyl-5-hydroxy-3-phenyl-2(5H)-furanone
  unnamed reaction, rxn45791

The MetaCyc pathway above is (-)-microperfuranone biosynthesis.
Classes: Secondary Metabolite Biosynthesis